Overall network diagram of “drug-target-disease-pathway”
Investigating the
Mechanism of the Fuzheng Huayu Formula
in Treating Cirrhosis through Network Pharmacology, Molecular Docking,
and Experimental Verification. Ruixue Yu, et al. ACS Omega. 2025 May 13;10(18). PMC12079202, F6

Overall network diagram of “drug-target-disease-pathway”. The network contains 117 nodes and 2,841 edges. Orange squares represent genes, purple hexagons represent pathways, and pink/orange/green diamonds denote Gene Ontology (GO) enrichment analysis of biological process (BP), molecular function (MF), and cellular component (CC) analyses, respectively. The light-blue triangle represents Fuzheng Huayu, and the pink triangle represents cirrhosis

Possible Homo sapiens genes, matched automatically to the figure's text: PLAT, PTEN, PLAU, BAX
